Pathway figure: Schema of interactions between the canonical WNT/beta-catenin pathway and PPAR gamma under aerobic glycolysis conditions in cancer
Paper: Thermodynamics in cancers: opposing interactions between PPAR gamma and the canonical WNT/beta-catenin pathway. Yves Lecarpentier, et al. Clin Transl Med. 2017;6:14. PMC5389954, F1
Automatic matches of the figure's words to Homo sapiens gene names (unchecked): MB, LRP6, LRP5, LDHA, CTNNB1, MYC, APC

Caption: Schema of interactions between the canonical WNT/beta-catenin pathway and PPAR gamma under aerobic glycolysis conditions in cancer. In the absence of the WNT ligands (“off state”), cytosolic beta-catenin is phosphorylated by GSK-3 beta. APS and AXIN combine with GSK-3 beta and beta-catenin to enhance the destruction process in the proteasome. In the presence of the WNT ligands (“on state”), Wnt binds both Frizzled and LRP5/6 receptors to initiate LRP phosphorylation and dishevelled-mediated Frizzled internalization. This leads to dissociation of the AXIN/APC/GSK-3 beta complex. Beta-catenin phosphorylation is inhibited which prevents its degradation in the proteasome. Thus, beta-catenin accumulates in the cytosol and then translocates to the nucleus to bind TCF-LEF co-transcription factors. This induces the WNT-response gene transcription (PDK, MCT-1, MYC, CYCLIN D1). Glucose itself activates the WNT pathway. PPAR gamma inhibits the beta-catenin/TCF-LEF-induced activation of WNT target genes. PDK inhibits the PDH complex in mitochondria. Thus pyruvate cannot be fully converted into acetyl-CoA and enter the TCA cycle. MYC activates LDH-A which converts cytosolic pyruvate into lactate. MCT-1 favors lactate extrusion out of the cytosol which favors angiogenesis. MYC increases glutamine entry in the cytosol and mitochondria. MYC-induced glutamine enhances aspartate and nucleotide synthesis. APC adenomatous polyposis coli, alpha-KG alpha ceto-glutarate, DSH Dishevelled, FZD Frizzled, GSK-3beta glycogen synthase kinase-3beta, LDH lactate dehydrogenase, LRP5/6 low-density lipoprotein receptor-related protein 5/6, MCT-1 monocarboxylate lactate transporter-1, OAA: oxalo-acetic acid, PPAR gamm peroxisome proliferator-activated receptor gamma, PDH pyruvate dehydrogenase complex, PDK pyruvate dehydrogenase kinase, RTK receptor tyrosine kinase, TCF/LEF T-cell factor/lymphoid enhancer factor, TCA tricarboxylic acid, *WNT targets: PDK, MCT-1, MYC, CYCLIN D1
